EC 1.14.14.128: farnesoate epoxidase

Other names: CYP15C1
Class: Oxidoreductases (EC 1.-.-.-) > Acting on paired donors, with incorporation or reduction of molecular oxygen. The oxygen incorporated need not be derived from O2 (EC 1.14.-.-) > With reduced flavin or flavoprotein as one donor, and incorporation of one atom of oxygen (EC 1.14.14.-)
Reaction catalysed:
- (2E,6E)-farnesoate + reduced [NADPH--hemoprotein reductase] + O2 = juvenile hormone III carboxylate + oxidized [NADPH--hemoprotein reductase] + H2O + H(+)
Rhea reactions: (2E,6E)-farnesoate + reduced [NADPH--hemoprotein reductase] + O2 = juvenile hormone III carboxylate + oxidized [NADPH--hemoprotein reductase] + H2O + H(+) (RHEA:43724)
Comments:
- A cytochrome P450 (heme-thiolate) protein.
- The enzyme, found in Lepidoptera (moths and butterflies), is specific for farnesoate (cf. EC 1.14.14.127).
- It is involved in the synthesis of juvenile hormone.
- Formerly EC 1.14.13.203.
Cofactors recorded on its proteins: heme (1)

Swiss-Prot proteins (1 in 1 organisms):
- Bombyx mori (Silk moth): CYP15C1 (C0SPF7)
